ykkC-yxkD regulon
Rhodobacter sphaeroides 2.4.1, RegPrecise 3

Biological process: Multidrug resistance
Regulator family: RF00442
Regulog: ykkC-yxkD - Rhodobacterales
Regulator type: RNA regulatory element
Size: 1 genes in 1 operons
Method: comparative genomics reconstruction; positions are relative to the first gene's start codon

Regulated operons:
- PF00892. Element: ACTGAGTGGCAACTA... at -151 (score 39.7). Genes: PF00892 (RSP_1649): Permeases of the drug/metabolite transporter (DMT) superfamily.
